Organism: Mus musculus

Ligands in cell-cell communication lists:
- Il25 (Interleukin-25): listed by CellChatDB v2, LIANA mouse consensus; IL17 signalling; secreted signaling; KEGG: mmu04060

Receptor: Il17ra+Il17rb